MNXR194669: reaction in the MetaNetX namespace

Reaction: preasperterpenoid A + diphosphate = (2E,6E,10E,14E)-geranylfarnesyl diphosphate
Mass and charge balanced.

The same reaction in each source database:
- Rhea 66832: (2E,6E,10E,14E)-geranylfarnesyl diphosphate = preasperterpenoid A + diphosphate
